Paper: PMC2879077
Pathway figure: In contrast to the phenylthiolate derivatives, the 2-mercapto-1-t-butylimidazolyl complexes [mimBut]HgR react rapidly with PhSH at room temperature
